Bmal2 (MGI:MGI:2684845)
GO-CAM causal activity model. Organism: Mus musculus.

Annotated activities:
- Bmal2 has DNA-binding transcription factor activity [sequence orthology: GO_REF:0000008]
- Bmal2 acts causally upstream of or within circadian rhythm [sequence orthology: GO_REF:0000008]
- Bmal2 acts causally upstream of or within regulation of transcription by RNA polymerase II [sequence orthology: GO_REF:0000008]
Other statements:
- Bmal2 (located in nucleus) [sequence orthology: GO_REF:0000008]